Curated chemical-gene interactions, Comparative Toxicogenomics Database
Organism: Mus musculus

Interactions in context:
- [3,4-di-O-caffeoylquinic acid co-treated with 3,5-dicaffeoylquinic acid co-treated with the compound] inhibits the reaction [lipopolysaccharide, Escherichia coli O111 B4 results in increased expression of IL1B mRNA] (PMID 30654100)
- [3,4-di-O-caffeoylquinic acid co-treated with 3,5-dicaffeoylquinic acid co-treated with the compound] inhibits the reaction [lipopolysaccharide, Escherichia coli O111 B4 results in increased expression of IL1B protein] (PMID 30654100)
- [3,4-di-O-caffeoylquinic acid co-treated with 3,5-dicaffeoylquinic acid co-treated with the compound] inhibits the reaction [lipopolysaccharide, Escherichia coli O111 B4 results in increased expression of IL6 mRNA] (PMID 30654100)
- [3,4-di-O-caffeoylquinic acid co-treated with 3,5-dicaffeoylquinic acid co-treated with the compound] inhibits the reaction [lipopolysaccharide, Escherichia coli O111 B4 results in increased expression of IL6 protein] (PMID 30654100)
- [3,4-di-O-caffeoylquinic acid co-treated with 3,5-dicaffeoylquinic acid co-treated with the compound] inhibits the reaction [lipopolysaccharide, Escherichia coli O111 B4 results in increased phosphorylation of MAPK1 protein] (PMID 30654100)
- [3,4-di-O-caffeoylquinic acid co-treated with 3,5-dicaffeoylquinic acid co-treated with the compound] inhibits the reaction [lipopolysaccharide, Escherichia coli O111 B4 results in increased phosphorylation of MAPK3 protein] (PMID 30654100)
- [3,4-di-O-caffeoylquinic acid co-treated with 3,5-dicaffeoylquinic acid co-treated with the compound] inhibits the reaction [lipopolysaccharide, Escherichia coli O111 B4 results in increased phosphorylation of MAPK9 protein] (PMID 30654100)
- [3,4-di-O-caffeoylquinic acid co-treated with 3,5-dicaffeoylquinic acid co-treated with the compound] inhibits the reaction [lipopolysaccharide, Escherichia coli O111 B4 results in increased expression of NOS2 mRNA] (PMID 30654100)
- [3,4-di-O-caffeoylquinic acid co-treated with 3,5-dicaffeoylquinic acid co-treated with the compound] inhibits the reaction [lipopolysaccharide, Escherichia coli O111 B4 results in increased expression of NOS2 protein] (PMID 30654100)
- [3,4-di-O-caffeoylquinic acid co-treated with 3,5-dicaffeoylquinic acid co-treated with the compound] inhibits the reaction [lipopolysaccharide, Escherichia coli O111 B4 results in increased expression of PTGS2 mRNA] (PMID 30654100)
- [3,4-di-O-caffeoylquinic acid co-treated with 3,5-dicaffeoylquinic acid co-treated with the compound] inhibits the reaction [lipopolysaccharide, Escherichia coli O111 B4 results in increased expression of PTGS2 protein] (PMID 30654100)
- [3,4-di-O-caffeoylquinic acid co-treated with 3,5-dicaffeoylquinic acid co-treated with the compound] inhibits the reaction [lipopolysaccharide, Escherichia coli O111 B4 affects the localization of RELA protein] (PMID 30654100)
- [3,4-di-O-caffeoylquinic acid co-treated with 3,5-dicaffeoylquinic acid co-treated with the compound] inhibits the reaction [lipopolysaccharide, Escherichia coli O111 B4 results in increased degradation of and results in increased phosphorylation of RELA protein] (PMID 30654100)
- [3,4-di-O-caffeoylquinic acid co-treated with 3,5-dicaffeoylquinic acid co-treated with the compound] inhibits the reaction [lipopolysaccharide, Escherichia coli O111 B4 results in increased expression of TNF mRNA] (PMID 30654100)
- [3,4-di-O-caffeoylquinic acid co-treated with 3,5-dicaffeoylquinic acid co-treated with the compound] inhibits the reaction [lipopolysaccharide, Escherichia coli O111 B4 results in increased expression of TNF protein] (PMID 30654100)

Effects on cell and tissue processes:
- [3,4-di-O-caffeoylquinic acid co-treated with 3,5-dicaffeoylquinic acid co-treated with the compound] inhibits the reaction [[lipopolysaccharide, Escherichia coli O111 B4 results in increased nitric oxide transport] which results in increased secretion of Nitric Oxide], in RAW 264.7 Cells (PMID 30654100)
- [3,4-di-O-caffeoylquinic acid co-treated with 3,5-dicaffeoylquinic acid co-treated with the compound] inhibits the reaction [[lipopolysaccharide, Escherichia coli O111 B4 results in increased prostaglandin secretion] which results in increased secretion of Dinoprostone], in RAW 264.7 Cells (PMID 30654100)

Compound: 4,5-dicaffeoyl quinic acid (MeSH C480201)
